MNXR106226: Resistance-Nodulation-Cell Division (RND)

Reaction: hydrogencarbonate (MNXM1094693) [side 1] + glutathione (MNXM490899) [side 1] + Prostaglandin E3 (MNXM740256) [side 2] = hydrogencarbonate (MNXM1094693) [side 2] + glutathione (MNXM490899) [side 2] + Prostaglandin E3 (MNXM740256) [side 1]
Mass and charge balanced. Transport between compartments.
Compounds:
- hydrogencarbonate (MNXM1094693; chebi:17544), CHO3, charge -1, SMILES [H]OC(=O)[O-]
- glutathione (MNXM490899; chebi:57925), C10H16N3O6S, charge -1, SMILES [NH3+][C@@H](CCC(=O)N[C@@H](CS)C(=O)NCC(=O)[O-])C(=O)[O-]
- Prostaglandin E3 (MNXM740256; biggM:HC02213), C20H29O5, charge -1, SMILES CC/C=C\C[C@H](O)C=C[C@H]1[C@H](O)CC(=O)[C@@H]1C/C=C\CCCC(=O)[O-]
EC numbers: 2.A.60.1.2

The same reaction in each source database:
- BiGG r2329 (Resistance-Nodulation-Cell Division (RND)): Reduced glutathione [extracellular] + Bicarbonate [extracellular] + Prostaglandin E3 [cytosol] = Reduced glutathione [cytosol] + Bicarbonate [cytosol] + Prostaglandin E3 [extracellular]
